Age Related Changes in Muscle Mass and Force Generation in the Triple Transgenic (3xTgAD) Mouse Model of Alzheimer’s Disease
Age Related Changes in Muscle Mass and Force Generation in the Triple Transgenic (3xTgAD) Mouse Model of Alzheimer’s Disease. Hongyang Xu, et al. Front Aging Neurosci. 2022;14:876816. PMC9083113, F8

Schematic diagram of muscle atrophy pathway in muscle from 3xTgAD mice. Increased expression of APP in the spinal cord and sciatic nerve results in fragmented and denervated NMJ. The higher amount of Aβ found in skeletal muscle causes inflammation with upregulating TGFβ, excessive amount of TGFβ then activates Smad2/3 through phosphorylation. Activated Smad2/3 then upregulates its downstream effector protein MuRF1, which is a muscle-specific ubiquitin ligase and sequentially inhibits the protein turnover in skeletal muscles and hence causes the decrease of muscle mass.

Possible Homo sapiens genes, matched automatically to the figure's text: APP, SMAD2, SMAD3
Possible Mus musculus genes, matched automatically to the figure's text: App, Smad2, Smad3
